Pathway: L-proline degradation into L-glutamate
Organism: Dictyostelium discoideum (Social amoeba)

Class: Amino-acid degradation

Sub-pathway: L-glutamate from L-proline
Step 1 of 2: Proline dehydrogenase 1, mitochondrial, gene prodh, UniProt Q86H28, EC 1.5.5.2
  L-proline + a quinone = (S)-1-pyrroline-5-carboxylate + a quinol + H(+) [RHEA:23784]
  Cofactors: FAD
  Location: Mitochondrion matrix
  Function: Converts proline to delta-1-pyrroline-5-carboxylate.
Step 2 of 2: Delta-1-pyrroline-5-carboxylate dehydrogenase, mitochondrial, gene DDB_G0283293, UniProt Q54RA2, EC 1.2.1.88
  L-glutamate 5-semialdehyde + NAD(+) + H2O = L-glutamate + NADH + 2 H(+) [RHEA:30235]
  Location: Mitochondrion matrix
  Function: Irreversible conversion of delta-1-pyrroline-5-carboxylate (P5C), derived either from proline or ornithine, to glutamate. This is a necessary step in the pathway interconnecting the urea and tricarboxylic acid cycles (By similarity).
